diacetylfluorescein
Homo sapiens, Comparative Toxicogenomics Database, MeSH C018506

Interactions in context:
- CES2 protein results in increased metabolism of diacetylfluorescein (PMID 27633002)
